endothelin receptor type A
KEGG ortholog K04197
Symbol: EDNRA

[Pathways]
  Calcium signaling pathway (map04020)
  cGMP-PKG signaling pathway (map04022)
  cAMP signaling pathway (map04024)
  Neuroactive ligand-receptor interaction (map04080)
  Vascular smooth muscle contraction (map04270)
  Renin secretion (map04924)
  Pathways in cancer (map05200)

[Diseases]
  Mandibulofacial dysostosis with alopecia (H02126)

[Functional classification]
  KEGG Orthology (KO) > Brite Hierarchies > Protein families: signaling and cellular processes > G protein-coupled receptors
  G protein-coupled receptors > Rhodopsin family > Peptide > Endothelin

[Genes in model organisms]
  Homo sapiens (human): EDNRA
  Mus musculus (house mouse): Ednra
  Rattus norvegicus (rat): Ednra
  Danio rerio (zebrafish): ednraa, ednrab

[Cross-references]
  GO: 0004962

[References]
  Elshourbagy NA et al. Molecular characterization and regulation of the human endothelin receptors. J Biol Chem 268:3873-9 (1993) PMID:8440682
